Cbl (cpd00635) in ModelSEED biochemistry

formula C62H88CoN13O14P, charge -1, mass 1329.0; SMILES CC1=C2[N]3[C@@H]4[C@H](CC(N)=O)[C@@]2(C)CCC(=O)NC[C@@H](C)OP(=O)([O-])O[C@H]2[C@@H](O)[C@H](O[C@@H]2CO)n2c[n+](c5cc(C)c(C)cc52)[Co-4]325[N+]3=C1[C@@H](CCC(N)=O)C(C)(C)C3=CC1=[N+]2C(=C(C)C2=[N+]5[C@]4(C)[C@@](C)(CC(N)=O)[C@@H]2CCC(N)=O)[C@@](C)(CC(N)=O)[C@@H]1CCC(N)=O; InChIKey OMAOKVYASDIYQG-DSRCUDDDSA-M

Synonyms: B12; B12s; Cob(I)alamin; Vitamin B12s; cob(I)alamin; cobalamin; vitamin B12; vitamin B12s

KEGG C00853; MetaCyc COB-I-ALAMIN; ChEBI 60488; BiGG cbl1

Formed in:
- H2O [inside] + ATP [inside] + Cbl [outside] => ADP [inside] + Phosphate [inside] + H+ [inside] + Cbl [inside] (rxn08192, EC 3.6.3.33)
- H+ [outside] + Cbl [third compartment] <=> H+ [inside] + Cbl [outside] (rxn08193)
- Cbl [outside] <=> Cbl [inside] (rxn28561)
- H+ [outside] + Cbl [outside] <=> H+ [inside] + Cbl [outside] (rxn60762)
Consumed in:
- NAD + 2 Cbl <=> NADH + 2 Vitamin B12r (rxn00074, EC 1.16.1.4)
- ATP + H+ + Cbl => Calomide + Triphosphate (rxn01084, EC 2.5.1.17)
- NADP + HCN + Cbl => NADPH + Dicopac (rxn02151, EC 1.16.1.6)
- NADP + HCN + Cbl <=> NADPH + Vitamin B12 (rxn02152)
- H+ + Cbl + Vanillate <=> Protocatechuate + Methylcobalamin (rxn07483, EC 1.2.3.-)
- H2O + ATP + Cbl => Phosphate + PPi + Calomide (rxn10091, EC 2.5.1.17)
- Cbl <=> Cobinamide + unknown degradation product of cbl1 for adocbl-HBI synthesis (rxn10452)
- S-Adenosyl-L-methionine + Cbl <=> S-Adenosyl-homocysteine + Methylcobalamin (rxn42513)
- 3 H+ + 2 Cbl + Oxidized-Flavoproteins <=> 2 Vitamin B12r + Reduced-Flavoproteins (rxn42992)